Pathway figure: An overview of mechanotransduction pathways in cells
Paper: Tuning immunity through tissue mechanotransduction. Huixun Du, et al. Nat Rev Immunol. 2023;23(3):174-188. PMC9379893, F1
Possible Homo sapiens genes, matched automatically to the figure's text: MRTFA, SRC, SRF, PIEZO1, TRPV4

Caption: a | Classical Hippo pathway activation induces phosphorylation of kinases MST1 and/or MST2, as well as LATS1 and/or LATS2, which in turn phosphorylate yes-associated protein (YAP) and transcriptional co-activator with PDZ-binding motif (TAZ). Phosphorylated YAP and TAZ are sequestered in the cytoplasm. Upon Hippo pathway inhibition, such as in response to mechanical force (denoted by F), YAP and TAZ translocate to the nucleus and drive gene expression that is key to immune function, including genes involved in cellular metabolic reprogramming, proliferation and responsiveness to inflammatory stimuli, through the TEA domain (TEAD) transcription factor family. b | Integrins anchor cells to the extracellular matrix (ECM), cluster and form focal adhesions, which act as multiprotein signalling hubs. Focal adhesion kinase (FAK) and SRC are key downstream effectors of focal adhesions, orchestrating various immune cell functions. Focal adhesions execute cell morphological changes either by actin polymerization-driven expansion or depolymerization and contraction with myosin. Polymerization of actin filaments (F-actin) subsequently reduces availability of G-actin (depicted by heavy arrow), decreasing its association with myocardin-related transcription factor A (MRTFA), which causes nuclear translocation of MRTFA, association with serum response factor (SRF) and gene transcription responsible for metabolic reprogramming, proliferation and cell responses to inflammatory stimuli. c | Mechanotransduction is also propagated directly from the cytoskeleton to the nuclear envelope via the linker of nucleoskeleton and cytoskeleton (LINC) complex, which includes the transmembrane proteins SUN and nesprin. LINC mediates nuclear morphology, chromatin organization, gene regulation and nuclear pore permeability, which also facilitates the nuclear translocation of YAP and TAZ and MRTFA. d | Transient receptor potential vanilloid type 4 (TRPV4) and PIEZO1 cation channels are activated by mechanical stimuli inflicted on the plasma membrane. Their activation promotes Ca2+ influx, impacting the regulation of many transcription factors, inflammatory signalling pathways and cytoskeletal reorganization.
